Kinetic measurements of one enzymatic reaction
Homo sapiens: Hydrolysing N-glycosyl compounds (EC 3.2.2), NTHL1 (P78549). Source: Human endonuclease III acts preferentially on DNA damage opposite guanine residues in DNA (PMID 11380260).
  - forward direction; cofactor Mg2+; recombinant; pH 7.5, 37 °C; kcat 0.0003333 ± 0.0001667 s^-1, concentration(Mg2+) 0.002 M, Km(DNA containing 5-hydroxycytosine) 2e-10 ± 1e-10 M
  - forward direction; cofactor Ethylenediaminetetraacetic acid; recombinant; pH 7.5, 37 °C; kcat 0.0005 ± 0.0003333 s^-1, concentration(Ethylenediaminetetraacetic acid) 0.002 M, Km(DNA containing 5-hydroxycytosine) 7e-11 ± 3e-11 M
  - forward direction; cofactor Mg2+
  - forward direction; cofactor Ethylenediaminetetraacetic acid
  - forward direction; cofactor Mg2+; recombinant; pH 7.5, 37 °C; Km(DNA containing 5-hydroxycytosine) 5e-11 ± 2e-11 M, concentration(Mg2+) 0.002 M, kcat 0.0008333 ± 0.0003333 s^-1
  - forward direction; cofactor Ethylenediaminetetraacetic acid; recombinant; pH 7.5, 37 °C; kcat 0.0006667 ± 0.0001 s^-1, concentration(Ethylenediaminetetraacetic acid) 0.002 M, Km(DNA containing 5-hydroxycytosine) 5e-11 ± 2e-11 M
Homo sapiens: DNA-(apurinic or apyrimidinic site) lyase (EC 4.2.99.18), NTHL1 (P78549). Source: Excision of products of oxidative DNA base damage by human NTH1 protein (PMID 9890904).
  - forward direction; rate law Michaelis-Menten; recombinant; pH 7.4, 37 °C; kcat/Km(DNA containing 5-hydroxycytosine) 586.7 ± 93.33 M^-1 s^-1, kcat 0.0003217 ± 5e-05 s^-1, Km(DNA containing 5-hydroxycytosine) 5.48e-07 ± 9.1e-08 M, concentration(unknown compound) 4.52e-07 M, concentration(DNA containing 5-hydroxycytosine) 3.3e-07 to 2e-06 M
  - forward direction; rate law Michaelis-Menten; recombinant; pH 7.4, 37 °C; concentration(unknown compound) 4.52e-07 M, kcat/Km(DNA containing 5-hydroxycytosine) 611.7 ± 73.33 M^-1 s^-1, concentration(DNA containing 5-hydroxycytosine) 3.3e-07 to 2e-06 M, kcat 0.0004667 ± 5.667e-05 s^-1, Km(DNA containing 5-hydroxycytosine) 7.64e-07 ± 9.6e-08 M
  - forward direction; rate law Michaelis-Menten; recombinant; pH 7.4, 37 °C; kcat 0.0003483 ± 2.667e-05 s^-1, concentration(unknown compound) 4.52e-07 M, kcat/Km(DNA containing 5-hydroxycytosine) 403.3 ± 31.67 M^-1 s^-1, concentration(DNA containing 5-hydroxycytosine) 3.3e-07 to 2e-06 M, Km(DNA containing 5-hydroxycytosine) 8.61e-07 ± 7.3e-08 M
  - forward direction; rate law Michaelis-Menten; recombinant; pH 7.4, 37 °C; kcat/Km(DNA containing 5-hydroxycytosine) 763.3 ± 38.33 M^-1 s^-1, kcat 0.00044 ± 2.167e-05 s^-1, concentration(DNA containing 5-hydroxycytosine) 3.3e-07 to 2e-06 M, Km(DNA containing 5-hydroxycytosine) 5.76e-07 ± 3.7e-08 M, concentration(unknown compound) 4.52e-07 M

Reaction: DNA containing 5-hydroxycytosine <-> DNA + 5-Hydroxycytosine (SABIO-RK)